# enoyl-CoA hydratase
KEGG ortholog K28224
Symbol: scdD
EC: 4.2.1.-

## Reactions catalysed
(2E)-3-[(3aS,4S,5R,7aS)-5-Hydroxy-7a-methyl-1-oxooctahydro-1H-inden-4-yl]prop-2-enoyl-CoA + H2O <=> 3-[(3aS,4S,5R,7aS)-5-Hydroxy-7a-methyl-1-oxooctahydro-1H-inden-4-yl]-3-hydroxypropanoyl-CoA (R13477)

## Pathways
Steroid degradation (map00984)
Microbial metabolism in diverse environments (map01120)

## Genes in model organisms
Mycobacterium tuberculosis H37Rv: htdZ

## Cross-references
COG: COG2030

## References
Horinouchi M et al. Gene encoding the hydrolase for the product of the meta-cleavage reaction in testosterone degradation by Comamonas testosteroni. Appl Environ Microbiol 69:2139-52 (2003) PMID:12676694
Horinouchi M et al. Steroid Degradation in Comamonas testosteroni TA441: Identification of the Entire beta-Oxidation Cycle of the Cleaved B Ring. Appl Environ Microbiol 85:e01204-19 (2019) PMID:31375491
